LPS lipid A biosynthesis in Escherichia coli (strain SMS-3-5 / SECEC)

Class: Bacterial outer membrane biogenesis

Member: Bifunctional protein GlmU, gene glmU (EcSMS35_4098), UniProt B1LL57, EC 2.7.7.23, 2.3.1.157
  alpha-D-glucosamine 1-phosphate + acetyl-CoA = N-acetyl-alpha-D-glucosamine 1-phosphate + CoA + H(+) [RHEA:13725]
  N-acetyl-alpha-D-glucosamine 1-phosphate + UTP + H(+) = UDP-N-acetyl-alpha-D-glucosamine + diphosphate [RHEA:13509]
  Cofactors: Mg(2+)
  Location: Cytoplasm
  Evidence for the pathway: by sequence model
